4-Glutathionyl cyclophosphamide
KEGG compound C11583

[Properties]
Formula: C17H30Cl2N5O8PS
Exact mass: 565.093
Mol weight: 566.3936

[Reactions]
Aldophosphamide + Glutathione <=> 4-Glutathionyl cyclophosphamide + H2O (R08280, EC 2.5.1.18)

[Pathways]
Drug metabolism - cytochrome P450 (map00982)

[Cross-references]
PubChem: 13748
ChEBI: 1831
NIKKAJI: J625.455A
